Organism: Artemisia annua (Sweet wormwood)

Sub-pathway: farnesyl diphosphate from geranyl diphosphate and isopentenyl diphosphate
Step 1 of 1: Farnesyl pyrophosphate synthase, gene FPS1, UniProt P49350, EC 2.5.1.10, 2.5.1.1
  isopentenyl diphosphate + dimethylallyl diphosphate => (2E)-geranyl diphosphate + diphosphate [RHEA:22408] PMID:8682304
  isopentenyl diphosphate + (2E)-geranyl diphosphate => (2E,6E)-farnesyl diphosphate + diphosphate [RHEA:19361] PMID:8682304
  Cofactors: Mg(2+)
  Location: Cytoplasm. Nucleus
  Function: Involved in the biosynthesis of the antimalarial endoperoxide artemisinin (PubMed:10814821, PubMed:24689216, PubMed:27488942, Ref.7, Ref.9). Catalyzes the sequential condensation of isopentenyl pyrophosphate with the allylic pyrophosphates, dimethylallyl pyrophosphate, and then with the resultant geranylpyrophosphate to the ultimate product farnesyl pyrophosphate (PubMed:8682304). Promotes anti-malarial and antimicrobial (toward Gram-positive bacteria B.subtilis and S.aureus) activities of plant crude extract probably by triggering artemisinin levels (PubMed:24689216).
  Evidence for the pathway: experimental (PMID:8682304)

Pathway: farnesyl diphosphate biosynthesis (isoprenoid biosynthesis) in Artemisia annua (Sweet wormwood).
